MNXR114951: cytidine diphosphate 4-keto-6-deoxy-D-glucose-3-dehydrogenase

Reaction: CDP-4-dehydro-6-deoxy-alpha-D-glucose + NAD(P)H = NAD(P) + CDP-4-dehydro-3,6-dideoxy-alpha-D-glucose + H2O
Not balanced or not checked.
Compounds:
- CDP-4-dehydro-6-deoxy-alpha-D-glucose (MNXM1370; chebi:138808), C15H21N3O15P2, charge -2, SMILES C[C@H]1O[C@H](OP(=O)([O-])OP(=O)([O-])OC[C@H]2O[C@@H](N3C=CC(N)=NC3=O)[C@H](O)[C@@H]2O)[C@H](O)[C@@H](O)C1=O
- NAD(P)H (MNXM162231; metacycM:NADH-P-OR-NOP), C21H26N7O14P2*, charge -2, SMILES [*]O[C@@H]1[C@H](O)[C@@H](COP(=O)([O-])OP(=O)([O-])OC[C@H]2O[C@@H](N3C=CCC(C(N)=O)=C3)[C@H](O)[C@@H]2O)O[C@H]1N1C=NC2=C1N=CN=C2N
- NAD(P) (MNXM137; metacycM:NAD-P-OR-NOP), C21H25N7O14P2*, charge -1, SMILES [*]O[C@@H]1[C@H](O)[C@@H](COP(=O)([O-])OP(=O)([O-])OC[C@H]2O[C@@H]([N+]3=CC=CC(C(N)=O)=C3)[C@H](O)[C@@H]2O)O[C@H]1N1C=NC2=C(N)N=CN=C21
- CDP-4-dehydro-3,6-dideoxy-alpha-D-glucose (MNXM736332; chebi:70783), C15H21N3O14P2, charge -2, SMILES C[C@H]1O[C@H](OP(=O)([O-])OP(=O)([O-])OC[C@H]2O[C@@H](N3C=CC(N)=NC3=O)[C@H](O)[C@@H]2O)[C@H](O)CC1=O
- H2O (WATER; mnx:WATER), H2O, charge 0, SMILES [H]O[H]
EC numbers: 1.17.1.1 (CDP-4-dehydro-6-deoxyglucose reductase)

The same reaction in each source database:
- MetaCyc 1.17.1.1-RXN: CDP-4-dehydro-3,6-dideoxy-alpha-D-glucose + NAD(P)+ + H2O <= CDP-4-dehydro-6-deoxy-alpha-D-glucose + NAD(P)H + H+
- ModelSEED rxn17146 (cytidine diphosphate 4-keto-6-deoxy-D-glucose-3-dehydrogenase; 1.17.1.1-RXN.c; CDP-4-dehydro-3,6-dideoxy-D-glucose:NAD(P)+ 3-oxidoreductase; CDP-4-dehydro-6-deoxyglucose reductase; CDP-4-keto-6-deoxy-D-glucose-3-dehydrogenase system; CDP-4-keto-6-deoxyglucose reductase; CDP-4-keto-deoxy-glucose reductase; NAD(P)H:CDP-4-keto-6-deoxy-D-glucose oxidoreductase; cytidine diphospho-4-keto-6-deoxy-D-glucose reductase): H2O + CDP-4-dehydro-3,6-dideoxy-D-glucose + NAD-P-OR-NOP = H+ + CDP-4-dehydro-6-deoxy-D-glucose + NADH-P-OR-NOP
